Pathway figure: Schematic representation of the links between the gut microbiome, 5-HT production, and neuroinflammation in CNS
Paper: Serotonin: A mediator of the gut–brain axis in multiple sclerosis. Tsveta S Malinova, et al. Mult Scler. 2018 Aug;24(9):1144-1150. PMC6052430, Figure 1

Caption: Schematic representation of the links between the gut microbiome, 5-HT production, and neuroinflammation in CNS. 5-HT: 5-hydroxytryptamine, serotonin; 5-HTR1A: serotonin receptor 1A; MAO: monoamine oxidase; 5-HTR7: serotonin receptor 7; 5-HTR5: serotonin receptor 5; and SERT: serotonin transporter. The left side illustrates serotonergic pathways related to maintenance of 5-HT homeostasis and inhibition of neuroinflammation. These pathways include 5-HT production by healthy gut microbiota (depicted green with smooth texture) and 5-HT increase in CNS by 5-HT modulating medications. The right side represents neuroinflammatory pathways triggered by lowered 5-HT production in the gut as a result of altered gut microbiota (depicted in red with striated texture). The red crosses indicate decreased gut 5-HT synthesis, lowered levels of 5-HT uptake in platelets, and less 5-HT available to promote macrophage differentiation to anti-inflammatory M2 phenotype. The numbers circled in black indicate the main conclusions related to the specific branch of the pathway made throughout the paper. These conclusions are summarized in the accompanying table along with the relevant references. Images are adapted from Servier Medical Art by Servier and modified by the authors under the following terms: Creative Commons Attribution 3.0 Unported (CC BY 3.0) (https://creativecommons.org/licenses/by/3.0/).
